Variant: NPRL3 mutation
KEGG variant 8131v1, Homo sapiens
Type: Loss of function
Gene: NPRL3  NPR3 like, GATOR1 complex subunit

## Variations
mutations; OmimVar: 600928

## Networks
mTOR signaling (nt06522)

## Diseases
Familial focal epilepsy with variable foci (H02214)

## References
Weckhuysen S et al. Involvement of GATOR complex genes in familial focal epilepsies and focal cortical dysplasia. Epilepsia 57:994-1003 (2016) doi:10.1111/epi.13391
